Text mining of the figure suggests these Homo sapiens genes: ATM, HDAC1, BRCA1, MDM2, MSH2, RRM2, RRM1, FANCD2, BAD, MCM2, RPA2, BLM, TINF2, RAD1, PCNA

Caption: The ATM pathway map on the left was based on http://www.cs.tau.ac.il/~spike/images/1.png. Shown in the map are two proteins, p53 (TP53) and BRCA1 (highlighted in red boxes), directly interact with ATM (green box) as its downstream signaling proteins. The right diagram depicts the ATM-p53 mediated and radiation-induced DNA repair pathway involving RRM2. The RRM2’s connections to p53 and HDAC1 were derived from the network analysis and were consistent with the expression data in this study. Both BRCA1 and HDAC1 are known to be involved in DNA repair. The interactions between p53 and RRM2 proteins and between HDAC1 and RRM2 gene promoter have been reported in literature. The red colored proteins are observed as differentially expressed in response to radiation from this study. Solid arrows indicate direct binding, and dotted ones indicate multi-step processes.
Paper: Integrated Bioinformatics for Radiation-Induced Pathway Analysis from Proteomics and Microarray Data. Zhang-Zhi Hu, et al. J Proteomics Bioinform. 2008 May;1(2):47-60. PMC2603135, Figure 6
Pathway figure: Integrated Bioinformatics for Radiation-Induced Pathway Analysis from Proteomics and Microarray Data
